EC 1.18.1.5: putidaredoxin--NAD(+) reductase

Other names: putidaredoxin reductase
Class: Oxidoreductases (EC 1.-.-.-) > Acting on iron-sulfur proteins as donors (EC 1.18.-.-) > With NAD(+) or NADP(+) as acceptor (EC 1.18.1.-)
Reaction catalysed:
- 2 reduced [2Fe-2S]-[putidaredoxin] + NAD(+) + H(+) = 2 oxidized [2Fe-2S]-[putidaredoxin] + NADH
Rhea reactions: 2 reduced [2Fe-2S]-[putidaredoxin] + NAD(+) + H(+) = 2 oxidized [2Fe-2S]-[putidaredoxin] + NADH (RHEA:33063)
Comments:
- The enzyme from Pseudomonas putida reduces putidaredoxin.
- It contains a [2Fe-2S] cluster.
- Involved in the camphor monooxygenase system (see EC 1.14.15.1).
Cofactors recorded on its proteins: FAD (1)
Pathways recorded on its proteins:
- Terpene metabolism; (R)-camphor degradation (1)

Swiss-Prot proteins (1 in 1 organisms):
- Pseudomonas putida (Arthrobacter siderocapsulatus): camA (P16640)
